C1b-C2x:O2b+*-*+C2y:C2b-C2x; C2b-C2x:*-*:C1b+C2c-C2x+C2y; C2b-C2y:*-C2x:C1b+C2c-C1x+C1c; C2c-C1c:*-*:C1a+C1a+C2b-C1a+C1a+C2y; C2c-C2y:*-*:C1a+C1b+C2b-C1a+C1x+C2x
KEGG reaction class RC02791 (atom-type changes at the reaction centre, the different atoms and the matched atoms)

[Substrate-product pairs]
- Geranyl diphosphate / alpha-Terpinene

[Reactions]
- Geranyl diphosphate <=> alpha-Terpinene + Diphosphate (R09970)
